Temporal amino acid pathway inferred in the developing fruit of psyllium
Metabolic profiling and scavenging activities of developing circumscissile fruit of psyllium (Plantago ovata Forssk.) reveal variation in primary and secondary metabolites. Manish Kumar Patel, et al. BMC Plant Biol. 2020;20:116. PMC7071626, F4

Temporal amino acid pathway inferred in the developing fruit of psyllium. X-axis and Y-axis represent days of fruit development and quantitative mean value (%), respectively as per Table S1. All experiments were carried out three times, each with three biological replicate sets and each set contained three replicates
